IFNG-IFNGR1-IFNGR2-JAK1-JAK2 complex
Organism: Mammalia
Source: CORUM 5.0

Subunits:
- IFNG
- IFNGR1
- IFNGR2
- JAK1
- JAK2